Organism: Homo sapiens

Regulation collected from pathway and interaction resources:
- HNF1A (Hepatocyte nuclear factor 1-alpha) induces transcription of [this gene product] [ExTRI, GEREDB, NTNU.Curated; PMID 19741195, 20471816]
- HNF1B (Hepatocyte nuclear factor 1-beta) induces transcription of [this gene product] [ExTRI, GEREDB, NTNU.Curated; PMID 19741195]
- Binding partners, no direction known: GRB2 [DOMINO, SPIKE; PMID 17474147]; KRTAP10-8 [HuRI, IntAct; PMID 25416956, 29892012]; NCK1 [DOMINO, SPIKE; PMID 17474147]; PIK3R1 [DOMINO, SPIKE; PMID 17474147]; PLCG1 [DOMINO, InnateDB, SPIKE; PMID 17474147]

Intercellular roles and location: cell surface, intracellular, peripheral, plasma membrane, receptor, transmembrane, transporter

Target: SLC23A1
Identifier: Q9UHI7
Protein name: Solute carrier family 23 member 1